A lipid-related gene of Saccharomyces cerevisiae S288c (LIPID MAPS Proteome Database).

EC Number: 3.1.3.21
KEGG pathways: Glycerolipid metabolism; Metabolic pathways
BioCyc pathways: glycerol biosynthesis
GO function: glycerol-1-phosphatase activity (IDA); metal ion binding (IEA)
GO process: dephosphorylation (IDA); glycerol biosynthetic process (IMP); response to osmotic stress (TAS)
GO component: cytoplasm (IEA); nucleus (IEA)
Domains: HAD hydrolase, subfamily IA; HAD-like domain; Phosphoglycolate phosphatase, domain 2

Name of this entry: GPP1, glycerol-1-phosphatase RHR2 (Saccharomyces cerevisiae S288c).